MNXR155834: Deoxyinosinekinase(dIMP:ATP)

Reaction: dIMP + ATP = dIDP + ADP
Mass and charge balanced.

The same reaction in each source database:
- BiGG DIK1 (Deoxyinosinekinase(dIMP:ATP)): ADP C10H12N5O10P2 + DIDP; 2'-deoxyinosine-5'-diphosphate(3-) = ATP C10H12N5O13P3 + DIMP C10H12N4O7P
